9,10-phenanthrenequinone
Camelus, Comparative Toxicogenomics Database, MeSH C005399

Interactions in context:
- CRYZ protein affects the metabolism of 9,10-phenanthrenequinone (PMID 9204392)
